L-lysine biosynthesis via DAP pathway in Shewanella sp. (strain MR-4)

Class: Amino-acid biosynthesis

Sub-pathway: (S)-tetrahydrodipicolinate from L-aspartate
Step 3 of 4: 4-hydroxy-tetrahydrodipicolinate synthase, gene dapA (Shewmr4_2340), UniProt Q0HHQ6, EC 4.3.3.7
  L-aspartate 4-semialdehyde + pyruvate = (2S,4S)-4-hydroxy-2,3,4,5-tetrahydrodipicolinate + H2O + H(+) [RHEA:34171]
  Location: Cytoplasm
  Evidence for the pathway: by sequence model
Step 4 of 4: 4-hydroxy-tetrahydrodipicolinate reductase, gene dapB (Shewmr4_0964), UniProt Q0HLM3, EC 1.17.1.8
  (S)-2,3,4,5-tetrahydrodipicolinate + NAD(+) + H2O = (2S,4S)-4-hydroxy-2,3,4,5-tetrahydrodipicolinate + NADH + H(+) [RHEA:35323]
  (S)-2,3,4,5-tetrahydrodipicolinate + NADP(+) + H2O = (2S,4S)-4-hydroxy-2,3,4,5-tetrahydrodipicolinate + NADPH + H(+) [RHEA:35331]
  Location: Cytoplasm
  Evidence for the pathway: by sequence model

Sub-pathway: LL-2,6-diaminopimelate from (S)-tetrahydrodipicolinate (succinylase route)
Step 1 of 3: 2,3,4,5-tetrahydropyridine-2,6-dicarboxylate N-succinyltransferase, gene dapD (Shewmr4_2644), UniProt Q0HGV2, EC 2.3.1.117
  (S)-2,3,4,5-tetrahydrodipicolinate + succinyl-CoA + H2O = (S)-2-succinylamino-6-oxoheptanedioate + CoA [RHEA:17325]
  Location: Cytoplasm
  Evidence for the pathway: by sequence model
Step 3 of 3: Succinyl-diaminopimelate desuccinylase, gene dapE (Shewmr4_1857), UniProt Q0HJ36, EC 3.5.1.18
  N-succinyl-(2S,6S)-2,6-diaminopimelate + H2O = (2S,6S)-2,6-diaminopimelate + succinate [RHEA:22608]
  Cofactors: Zn(2+), Co(2+)
  Function: Catalyzes the hydrolysis of N-succinyl-L,L-diaminopimelic acid (SDAP), forming succinate and LL-2,6-diaminopimelate (DAP), an intermediate involved in the bacterial biosynthesis of lysine and meso-diaminopimelic acid, an essential component of bacterial cell walls.
  Evidence for the pathway: by sequence model

Sub-pathway: DL-2,6-diaminopimelate from LL-2,6-diaminopimelate
Step 1 of 1: Diaminopimelate epimerase, gene dapF (Shewmr4_0392), UniProt Q0HN95, EC 5.1.1.7
  (2S,6S)-2,6-diaminopimelate = meso-2,6-diaminopimelate [RHEA:15393]
  Location: Cytoplasm
  Function: Catalyzes the stereoinversion of LL-2,6-diaminopimelate (L,L-DAP) to meso-diaminopimelate (meso-DAP), a precursor of L-lysine and an essential component of the bacterial peptidoglycan.
  Evidence for the pathway: by sequence model
